hanpo-GEM: Sphingolipid metabolism
Organism: Ogataea polymorpha
80 reactions and 13 genes.

reaction | equation | compartment | EC | gene rule | PMID
IPS phospholipase C | H2O + mannosylinositol phosphorylceramide A (C24) → ceramide-1 (C24) + mannose-1D-myo-inositol 1-phosphate | endoplasmic reticulum | 3.1.4.- | Hanpo2_11046 | 11006294, 18296751
ceramide-1 hydroxylase (24C) | ceramide-1 (C24) + H+ + NADPH + oxygen → ceramide-2 (C24) + H2O + NADP(+) | endoplasmic reticulum | 1.-.-.- | Hanpo2_16052 | 18296751, 9368039
dihydroceramidase | ceramide-2 (C24) → lignoceric acid + phytosphingosine | endoplasmic reticulum | 3.5.1.- | Hanpo2_16270 or Hanpo2_99603 | 10900202, 18296751
dihydroceramidase | lignoceric acid + sphinganine ⇌ ceramide-1 (C24) | endoplasmic reticulum | 3.5.1.- | Hanpo2_16270 or Hanpo2_99603 | 10900202, 18296751
phytoceramidase | lignoceric acid + phytosphingosine → ceramide-2 (C24) | endoplasmic reticulum | 3.5.1.- | Hanpo2_16270 or Hanpo2_99603 | 10702247, 18296751
ceramide-2 synthase (24C) | phytosphingosine + tetracosanoyl-CoA → ceramide-2 (C24) + CoA + H+ | endoplasmic reticulum | 2.3.1.24 | (Hanpo2_15936 and OLD_sce_YMR298W) or (Hanpo2_15936 and OLD_sce_YMR298W) | 11387200, 15692566, 18296751
ceramide-2 synthase (26C) | hexacosanoyl-CoA + phytosphingosine → ceramide-2 (C26) + CoA + H+ | endoplasmic reticulum | 2.3.1.24 | (Hanpo2_15936 and OLD_sce_YMR298W) or (Hanpo2_15936 and OLD_sce_YMR298W) | 11387200, 15692566, 18296751
dihydroceramidase | ceramide-2 (C26) → cerotic acid + phytosphingosine | endoplasmic reticulum | 3.5.1.- | Hanpo2_16270 or Hanpo2_99603 | 10900202, 18296751
dihydroceramidase | cerotic acid + sphinganine ⇌ ceramide-1 (C26) | endoplasmic reticulum | 3.5.1.- | Hanpo2_16270 or Hanpo2_99603 | 10900202, 18296751
ceramide-1 hydroxylase (26C) | ceramide-1 (C26) + H+ + NADPH + oxygen → ceramide-2 (C26) + H2O + NADP(+) | endoplasmic reticulum | 1.-.-.- | Hanpo2_16052 | 18296751, 9368039
sphingolipid long chain base kinase (phytosphingosine) | ATP + phytosphingosine → ADP + H+ + phytosphingosine 1-phosphate | endoplasmic reticulum | 2.7.1.91 | Hanpo2_90970 | 18296751, 9677363
Phytosphingosine phosphate lyase | phytosphingosine 1-phosphate → 2-hydroxyhexadecanal + O-phosphoethanolamine | endoplasmic reticulum | 4.1.2.27 | Hanpo2_95083 | 18296751, 9334171
sphingoid base-phosphate phosphatase (phytosphingosine 1-phosphate) | H2O + phytosphingosine 1-phosphate → phosphate + phytosphingosine | endoplasmic reticulum | 3.1.3.- | Hanpo2_76440 | 18296751, 9353337, 9419344
IPS phospholipase C | H2O + mannosylinositol phosphorylceramide A (C26) → ceramide-1 (C26) + mannose-1D-myo-inositol 1-phosphate | endoplasmic reticulum | 3.1.4.- | Hanpo2_11046 | 11006294, 18296751
IPS phospholipase C | H2O + mannosylinositol phosphorylceramide B' (C24) → ceramide-2' (C24) + mannose-1D-myo-inositol 1-phosphate | endoplasmic reticulum | 3.1.4.- | Hanpo2_11046 | 11006294, 18296751
IPS phospholipase C | H2O + mannosylinositol phosphorylceramide B' (C26) → ceramide-2' (C26) + mannose-1D-myo-inositol 1-phosphate | endoplasmic reticulum | 3.1.4.- | Hanpo2_11046 | 11006294, 18296751
IPS phospholipase C | H2O + mannosylinositol phosphorylceramide B (C24) → ceramide-2 (C24) + mannose-1D-myo-inositol 1-phosphate | endoplasmic reticulum | 3.1.4.- | Hanpo2_11046 | 11006294, 18296751
IPS phospholipase C | H2O + mannosylinositol phosphorylceramide B (C26) → ceramide-2 (C26) + mannose-1D-myo-inositol 1-phosphate | endoplasmic reticulum | 3.1.4.- | Hanpo2_11046 | 11006294, 18296751
IPS phospholipase C | H2O + mannosylinositol phosphorylceramide C (C24) → ceramide-3 (C24) + mannose-1D-myo-inositol 1-phosphate | endoplasmic reticulum | 3.1.4.- | Hanpo2_11046 | 11006294, 18296751
IPS phospholipase C | H2O + mannosylinositol phosphorylceramide C (C26) → ceramide-3 (C26) + mannose-1D-myo-inositol 1-phosphate | endoplasmic reticulum | 3.1.4.- | Hanpo2_11046 | 11006294, 18296751
IPS phospholipase C | H2O + mannosylinositol phosphorylceramide D (C24) → ceramide-4 (C24) + mannose-1D-myo-inositol 1-phosphate | endoplasmic reticulum | 3.1.4.- | Hanpo2_11046 | 11006294, 18296751
IPS phospholipase C | H2O + mannosylinositol phosphorylceramide D (C26) → ceramide-4 (C26) + mannose-1D-myo-inositol 1-phosphate | endoplasmic reticulum | 3.1.4.- | Hanpo2_11046 | 11006294, 18296751
IPS phospholipase C | H2O + inositol phosphomannosylinositol phosphoceramide A (C24) → ceramide-1 (C24) + mannose-(1D-myo-inositol 1-phosphate)2 | endoplasmic reticulum | 3.1.4.- | Hanpo2_11046 | 11006294, 18296751
IPS phospholipase C | H2O + inositol phosphomannosylinositol phosphoceramide A (C26) → ceramide-1 (C26) + mannose-(1D-myo-inositol 1-phosphate)2 | endoplasmic reticulum | 3.1.4.- | Hanpo2_11046 | 11006294, 18296751
IPS phospholipase C | H2O + inositol phosphomannosylinositol phosphoceramide B' (C24) → ceramide-2' (C24) + mannose-(1D-myo-inositol 1-phosphate)2 | endoplasmic reticulum | 3.1.4.- | Hanpo2_11046 | 11006294, 18296751
IPS phospholipase C | H2O + inositol phosphomannosylinositol phosphoceramide B' (C26) → ceramide-2' (C26) + mannose-(1D-myo-inositol 1-phosphate)2 | endoplasmic reticulum | 3.1.4.- | Hanpo2_11046 | 11006294, 18296751
IPS phospholipase C | H2O + inositol phosphomannosylinositol phosphoceramide B (C24) → ceramide-2 (C24) + mannose-(1D-myo-inositol 1-phosphate)2 | endoplasmic reticulum | 3.1.4.- | Hanpo2_11046 | 11006294, 18296751
IPS phospholipase C | H2O + inositol phosphomannosylinositol phosphoceramide B (C26) → ceramide-2 (C26) + mannose-(1D-myo-inositol 1-phosphate)2 | endoplasmic reticulum | 3.1.4.- | Hanpo2_11046 | 11006294, 18296751
IPS phospholipase C | H2O + inositol phosphomannosylinositol phosphoceramide C (C24) → ceramide-3 (C24) + mannose-(1D-myo-inositol 1-phosphate)2 | endoplasmic reticulum | 3.1.4.- | Hanpo2_11046 | 11006294, 18296751
IPS phospholipase C | H2O + inositol phosphomannosylinositol phosphoceramide C (C26) → ceramide-3 (C26) + mannose-(1D-myo-inositol 1-phosphate)2 | endoplasmic reticulum | 3.1.4.- | Hanpo2_11046 | 11006294, 18296751
IPS phospholipase C | H2O + inositol phosphomannosylinositol phosphoceramide D (C24) → ceramide-4 (C24) + mannose-(1D-myo-inositol 1-phosphate)2 | endoplasmic reticulum | 3.1.4.- | Hanpo2_11046 | 11006294, 18296751
IPS phospholipase C | H2O + inositol phosphomannosylinositol phosphoceramide D (C26) → ceramide-4 (C26) + mannose-(1D-myo-inositol 1-phosphate)2 | endoplasmic reticulum | 3.1.4.- | Hanpo2_11046 | 11006294, 18296751
IPS phospholipase C | H2O + inositol-P-ceramide A (C24) → 1D-myo-inositol 3-phosphate + ceramide-1 (C24) | mitochondrion | 3.1.4.- | Hanpo2_11046 | 17880915, 18296751
IPS phospholipase C | H2O + inositol-P-ceramide A (C26) → 1D-myo-inositol 3-phosphate + ceramide-1 (C26) | mitochondrion | 3.1.4.- | Hanpo2_11046 | 17880915, 18296751
IPS phospholipase C | H2O + inositol-P-ceramide B' (C24) → 1D-myo-inositol 3-phosphate + ceramide-2' (C24) | mitochondrion | 3.1.4.- | Hanpo2_11046 | 17880915, 18296751
IPS phospholipase C | H2O + inositol-P-ceramide B' (C26) → 1D-myo-inositol 3-phosphate + ceramide-2' (C26) | mitochondrion | 3.1.4.- | Hanpo2_11046 | 17880915, 18296751
IPS phospholipase C | H2O + inositol-P-ceramide B (C24) → 1D-myo-inositol 3-phosphate + ceramide-2 (C24) | mitochondrion | 3.1.4.- | Hanpo2_11046 | 17880915, 18296751
IPS phospholipase C | H2O + inositol-P-ceramide B (C26) → 1D-myo-inositol 3-phosphate + ceramide-2 (C26) | mitochondrion | 3.1.4.- | Hanpo2_11046 | 17880915, 18296751
IPS phospholipase C | H2O + inositol-P-ceramide C (C24) → 1D-myo-inositol 3-phosphate + ceramide-3 (C24) | mitochondrion | 3.1.4.- | Hanpo2_11046 | 17880915, 18296751
IPS phospholipase C | H2O + inositol-P-ceramide C (C26) → 1D-myo-inositol 3-phosphate + ceramide-3 (C26) | mitochondrion | 3.1.4.- | Hanpo2_11046 | 17880915, 18296751
IPS phospholipase C | H2O + inositol-P-ceramide D (C24) → 1D-myo-inositol 3-phosphate + ceramide-4 (C24) | mitochondrion | 3.1.4.- | Hanpo2_11046 | 17880915, 18296751
IPS phospholipase C | H2O + inositol-P-ceramide D (C26) → 1D-myo-inositol 3-phosphate + ceramide-4 (C26) | mitochondrion | 3.1.4.- | Hanpo2_11046 | 17880915, 18296751
IPS phospholipase C | H2O + mannosylinositol phosphorylceramide A (C24) → ceramide-1 (C24) + mannose-1D-myo-inositol 1-phosphate | mitochondrion | 3.1.4.- | Hanpo2_11046 | 17880915, 18296751
IPS phospholipase C | H2O + mannosylinositol phosphorylceramide A (C26) → ceramide-1 (C26) + mannose-1D-myo-inositol 1-phosphate | mitochondrion | 3.1.4.- | Hanpo2_11046 | 17880915, 18296751
IPS phospholipase C | H2O + mannosylinositol phosphorylceramide B' (C24) → ceramide-2' (C24) + mannose-1D-myo-inositol 1-phosphate | mitochondrion | 3.1.4.- | Hanpo2_11046 | 17880915, 18296751
IPS phospholipase C | H2O + mannosylinositol phosphorylceramide B' (C26) → ceramide-2' (C26) + mannose-1D-myo-inositol 1-phosphate | mitochondrion | 3.1.4.- | Hanpo2_11046 | 17880915, 18296751
IPS phospholipase C | H2O + mannosylinositol phosphorylceramide B (C24) → ceramide-2 (C24) + mannose-1D-myo-inositol 1-phosphate | mitochondrion | 3.1.4.- | Hanpo2_11046 | 17880915, 18296751
IPS phospholipase C | H2O + mannosylinositol phosphorylceramide B (C26) → ceramide-2 (C26) + mannose-1D-myo-inositol 1-phosphate | mitochondrion | 3.1.4.- | Hanpo2_11046 | 17880915, 18296751
IPS phospholipase C | H2O + mannosylinositol phosphorylceramide C (C24) → ceramide-3 (C24) + mannose-1D-myo-inositol 1-phosphate | mitochondrion | 3.1.4.- | Hanpo2_11046 | 17880915, 18296751
IPS phospholipase C | H2O + mannosylinositol phosphorylceramide C (C26) → ceramide-3 (C26) + mannose-1D-myo-inositol 1-phosphate | mitochondrion | 3.1.4.- | Hanpo2_11046 | 17880915, 18296751
IPS phospholipase C | H2O + mannosylinositol phosphorylceramide D (C24) → ceramide-4 (C24) + mannose-1D-myo-inositol 1-phosphate | mitochondrion | 3.1.4.- | Hanpo2_11046 | 17880915, 18296751
IPS phospholipase C | H2O + mannosylinositol phosphorylceramide D (C26) → ceramide-4 (C26) + mannose-1D-myo-inositol 1-phosphate | mitochondrion | 3.1.4.- | Hanpo2_11046 | 17880915, 18296751
IPS phospholipase C | H2O + inositol phosphomannosylinositol phosphoceramide A (C24) → ceramide-1 (C24) + mannose-(1D-myo-inositol 1-phosphate)2 | mitochondrion | 3.1.4.- | Hanpo2_11046 | 17880915, 18296751
IPS phospholipase C | H2O + inositol phosphomannosylinositol phosphoceramide A (C26) → ceramide-1 (C26) + mannose-(1D-myo-inositol 1-phosphate)2 | mitochondrion | 3.1.4.- | Hanpo2_11046 | 17880915, 18296751
IPS phospholipase C | H2O + inositol phosphomannosylinositol phosphoceramide B' (C24) → ceramide-2' (C24) + mannose-(1D-myo-inositol 1-phosphate)2 | mitochondrion | 3.1.4.- | Hanpo2_11046 | 17880915, 18296751
IPS phospholipase C | H2O + inositol phosphomannosylinositol phosphoceramide B' (C26) → ceramide-2' (C26) + mannose-(1D-myo-inositol 1-phosphate)2 | mitochondrion | 3.1.4.- | Hanpo2_11046 | 17880915, 18296751
IPS phospholipase C | H2O + inositol phosphomannosylinositol phosphoceramide B (C24) → ceramide-2 (C24) + mannose-(1D-myo-inositol 1-phosphate)2 | mitochondrion | 3.1.4.- | Hanpo2_11046 | 17880915, 18296751
IPS phospholipase C | H2O + inositol phosphomannosylinositol phosphoceramide B (C26) → ceramide-2 (C26) + mannose-(1D-myo-inositol 1-phosphate)2 | mitochondrion | 3.1.4.- | Hanpo2_11046 | 17880915, 18296751
IPS phospholipase C | H2O + inositol phosphomannosylinositol phosphoceramide C (C24) → ceramide-3 (C24) + mannose-(1D-myo-inositol 1-phosphate)2 | mitochondrion | 3.1.4.- | Hanpo2_11046 | 17880915, 18296751
IPS phospholipase C | H2O + inositol phosphomannosylinositol phosphoceramide C (C26) → ceramide-3 (C26) + mannose-(1D-myo-inositol 1-phosphate)2 | mitochondrion | 3.1.4.- | Hanpo2_11046 | 17880915, 18296751
IPS phospholipase C | H2O + inositol phosphomannosylinositol phosphoceramide D (C24) → ceramide-4 (C24) + mannose-(1D-myo-inositol 1-phosphate)2 | mitochondrion | 3.1.4.- | Hanpo2_11046 | 17880915, 18296751
IPS phospholipase C | H2O + inositol phosphomannosylinositol phosphoceramide D (C26) → ceramide-4 (C26) + mannose-(1D-myo-inositol 1-phosphate)2 | mitochondrion | 3.1.4.- | Hanpo2_11046 | 17880915, 18296751
IPS phospholipase C | H2O + inositol-P-ceramide A (C24) → 1D-myo-inositol 1-phosphate + ceramide-1 (C24) | endoplasmic reticulum | 3.1.4.- | Hanpo2_11046 | 11006294, 18296751
IPS phospholipase C | H2O + inositol-P-ceramide A (C26) → 1D-myo-inositol 1-phosphate + ceramide-1 (C26) | endoplasmic reticulum | 3.1.4.- | Hanpo2_11046 | 11006294, 18296751
IPS phospholipase C | H2O + inositol-P-ceramide B' (C24) → 1D-myo-inositol 1-phosphate + ceramide-2' (C24) | endoplasmic reticulum | 3.1.4.- | Hanpo2_11046 | 11006294, 18296751
IPS phospholipase C | H2O + inositol-P-ceramide B' (C26) → 1D-myo-inositol 1-phosphate + ceramide-2' (C26) | endoplasmic reticulum | 3.1.4.- | Hanpo2_11046 | 11006294, 18296751
IPS phospholipase C | H2O + inositol-P-ceramide B (C24) → 1D-myo-inositol 1-phosphate + ceramide-2 (C24) | endoplasmic reticulum | 3.1.4.- | Hanpo2_11046 | 11006294, 18296751
IPS phospholipase C | H2O + inositol-P-ceramide B (C26) → 1D-myo-inositol 1-phosphate + ceramide-2 (C26) | endoplasmic reticulum | 3.1.4.- | Hanpo2_11046 | 11006294, 18296751
IPS phospholipase C | H2O + inositol-P-ceramide C (C24) → 1D-myo-inositol 1-phosphate + ceramide-3 (C24) | endoplasmic reticulum | 3.1.4.- | Hanpo2_11046 | 11006294, 18296751
IPS phospholipase C | H2O + inositol-P-ceramide C (C26) → 1D-myo-inositol 1-phosphate + ceramide-3 (C26) | endoplasmic reticulum | 3.1.4.- | Hanpo2_11046 | 11006294, 18296751
IPS phospholipase C | H2O + inositol-P-ceramide D (C24) → 1D-myo-inositol 1-phosphate + ceramide-4 (C24) | endoplasmic reticulum | 3.1.4.- | Hanpo2_11046 | 11006294, 18296751
IPS phospholipase C | H2O + inositol-P-ceramide D (C26) → 1D-myo-inositol 1-phosphate + ceramide-4 (C26) | endoplasmic reticulum | 3.1.4.- | Hanpo2_11046 | 11006294, 18296751
serine palmitotransferase | L-serine + palmitoyl-CoA → 3-ketosphinganine + CO2 + CoA | endoplasmic reticulum | 2.3.1.50 | (OLD_sce_YBR058C-A and Hanpo2_16570 and Hanpo2_74426) or (Hanpo2_16570 and Hanpo2_74426) | 10713067, 18296751, 2066332, 8058731
3-dehydrosphinganine reductase | 3-ketosphinganine + 2 H+ + NADPH → NADP(+) + sphinganine | endoplasmic reticulum | 1.1.1.102 | Hanpo2_97665 | 18296751, 9804843
ceramide-1 synthase (24C) | sphinganine + tetracosanoyl-CoA → ceramide-1 (C24) + CoA + H+ | endoplasmic reticulum | 2.3.1.24 | (Hanpo2_15936 and OLD_sce_YMR298W) or (Hanpo2_15936 and OLD_sce_YMR298W) | 11387200, 15692566, 18296751
ceramide-1 synthase (26C) | hexacosanoyl-CoA + sphinganine → ceramide-1 (C26) + CoA + H+ | endoplasmic reticulum | 2.3.1.24 | (Hanpo2_15936 and OLD_sce_YMR298W) or (Hanpo2_15936 and OLD_sce_YMR298W) | 11387200, 15692566, 18296751
phytosphingosine synthesis | H+ + NADPH + oxygen + sphinganine → H2O + NADP(+) + phytosphingosine | endoplasmic reticulum | 1.-.-.- | Hanpo2_16052 | 18296751, 9368039
sphingolipid long chain base kinase (sphinganine) | ATP + sphinganine → ADP + H+ + sphinganine 1-phosphate | endoplasmic reticulum | 2.7.1.91 | Hanpo2_90970 | 18296751, 9677363
sphinganine phosphate lyase | sphinganine 1-phosphate → hexadecanal + O-phosphoethanolamine | endoplasmic reticulum | 4.1.2.27 | Hanpo2_95083 | 18296751, 9334171
sphingoid base-phosphate phosphatase (sphinganine 1-phosphatase) | H2O + sphinganine 1-phosphate → phosphate + sphinganine | endoplasmic reticulum | 3.1.3.- | Hanpo2_76440 | 18296751, 9353337, 9419344

Genes: Hanpo2_97665, Hanpo2_16052, Hanpo2_15936, OLD_sce_YMR298W, Hanpo2_16270, Hanpo2_99603, Hanpo2_11046, Hanpo2_95083, OLD_sce_YBR058C-A, Hanpo2_16570, Hanpo2_74426, Hanpo2_76440, Hanpo2_90970